MNXR161031: Phospholipase A2(C18:1,C18:1)

Reaction: Lysophosphatidyl ethanolamine(plasmodium,C18:1) (MNXM1093307) + (9Z)-octadecenoate (MNXM1364393) = Phosphatidyl ethanolamine(plasmodium,C18:1,C18:1) (MNXM1093925) + H2O (WATER)
Not balanced or not checked.
Compounds:
- Lysophosphatidyl ethanolamine(plasmodium,C18:1) (MNXM1093307; biggM:lpe_pf_18_1)
- (9Z)-octadecenoate (MNXM1364393; chebi:30823), C18H33O2, charge -1, SMILES CCCCCCCC/C=C\CCCCCCCC(=O)[O-]
- Phosphatidyl ethanolamine(plasmodium,C18:1,C18:1) (MNXM1093925; biggM:pe_pf_18_1_18_1)
- H2O (WATER; mnx:WATER), H2O, charge 0, SMILES [H]O[H]

The same reaction in each source database:
- BiGG PLA2_1_18_1_18_1 (Phospholipase A2(C18:1,C18:1)): H+ + Octadecenoate (n-C18:1) + Lysophosphatidyl ethanolamine(plasmodium,C18:1) = H2O H2O + Phosphatidyl ethanolamine(plasmodium,C18:1,C18:1)
